# Probable tRNA sulfurtransferase (gene THII, UniProt C4ZAY9, HMDBP12321); also called Sulfur carrier protein ThiS sulfurtransferase, Thiamine biosynthesis protein ThiI, tRNA 4-thiouridine synthase

Organism: Agathobacter rectalis ATCC 33656
EC: 2.8.1.4
Specific function: Catalyzes the ATP-dependent transfer of a sulfur to tRNA to produce 4-thiouridine in position 8 of tRNAs, which functions as a near-UV photosensor. Also catalyzes the transfer of sulfur to the sulfur carrier protein ThiS, forming ThiS-thiocarboxylate. This is a step in the synthesis of thiazole, in the thiamine biosynthesis pathway. The sulfur is donated as persulfide by IscS.
Domains: ThiI (PF02568), THUMP (PF02926)

## Associated metabolites
4-Thiouridine

## Pathways
Biosynthesis of cofactors (map01240); Sulfur relay system (map04122); thiamine diphosphate biosynthesis; Thiamine metabolism (map00730)

## Gene Ontology
Biological process: tRNA thio-modification; thiamine diphosphate biosynthetic process; thiamine biosynthetic process
Cellular component: cytoplasm
Molecular function: ATP binding; tRNA binding; tRNA adenylyltransferase activity; sulfurtransferase activity

## References
PMID 19321416